iSB619: Peptidoglycan Metabolism
Organism: Staphylococcus aureus subsp. aureus N315
2 reactions and 2 genes.

1. Phospho-N-acetylmuramoyl-pentapeptide-transferase (meso-2,6-diaminopimelate), EC 2.7.8.13
   Undecaprenyl phosphate + UDP-N-acetylmuramoyl-L-alanyl-D-glutamyl-meso-2,6-diaminopimeloyl-D-alanyl-D-alanine → Undecaprenyl-diphospho-N-acetylmuramoyl-L-alanyl-D-glutamyl-meso-2,6-diaminopimeloyl-D-alanyl-D-alanine + UMP  (cytosol)
   Genes: SA_RS05840

2. UDP-N-acetylmuramoyl-L-alanyl-D-glutamate synthetase, EC 6.3.2.9
   ATP + D-Glutamate + UDP-N-acetylmuramoyl-L-alanine → ADP + H+ + Phosphate + UDP-N-acetylmuramoyl-L-alanyl-D-glutamate  (cytosol)
   Genes: murD